Organism: Escherichia coli K-12 MG1655
Source: EcoCyc 27.1

Reactions in order:
1. H+ + H2O + adenosine => ammonium + inosine (EC 3.5.4.4)
   enzyme: adenosine deaminase, encoded by add (b1623); inhibited by p-chloromercuribenzoate, coformycin; Km adenosine 75 µM; evidence: experimental, PMID 357905. Note: Non-substrates included guanosine, cytidine, and phosphate derivatives of adenosine [PMID 357905].
   enzyme: adenosine deaminase, encoded by yfiH (b2593); evidence: experimental, PMID 31978345
2. inosine + phosphate <=> α-D-ribose-1-phosphate + hypoxanthine (EC 2.4.2.1)
   enzyme: inosine phosphorylase, encoded by ppnP (b0391); evidence: experimental, PMID 27941785
   enzyme: inosine phosphorylase, encoded by yfiH (b2593); evidence: experimental, PMID 31978345
   enzyme: inosine phosphorylase, encoded by deoD (b4384); inhibited by formycin A (competitive), N(6)-methylformycin A (competitive), formycin B (competitive); Km phosphate 120 µM, inosine 96 µM, hypoxanthine 26.6 µM; evidence: experimental, PMID 6778874, 3122852, 2494984, 12937174, 235429. Note: While the enzyme can catalyze the reaction in both directions, the physiological direction is that of phosphorolysis. The equilibrium constant of the reaction at 25 °C, defined as [inosine][H2PO4-] / [hypoxanthine][αRibfOPO3H-], is 46 [PMID 2494984].  The pH optimun for phosphorolysis is 7.5, while the pH optimum for the ribosyl transferase activity is 8.2 [PMID 235429].
   enzyme: inosine phosphorylase, encoded by xapA (b2407); inhibited by sulfate, Ni2+, Zn2+, Cu2+; Km deoxyribose-1-phosphate 58 µM, hypoxanthine 3.3 µM, inosine 963 µM, 2'-deoxyinosine 62 µM, α-D-ribose-1-phosphate 59 µM, phosphate 760 µM; evidence: experimental, PMID 3042752, 15808857, 5323535, 7007809. Note: Apparent activation energies in the phosphorolytic and synthetic direction are 11.5 Kcal/mol and 7.9 Kcal/mol respectively [PMID 3042752].  The enzyme can catalyze the reverse reaction, synthesis of inosine, in vitro [PMID 7007809, 3042752].
3. xanthosine + phosphate <=> α-D-ribose-1-phosphate + xanthine (EC 2.4.2.1)
   enzyme: xanthosine phosphorylase, encoded by ppnP (b0391); evidence: experimental, PMID 27941785
   enzyme: xanthosine phosphorylase, encoded by xapA (b2407); inhibited by sulfate, Ni2+, Zn2+, Cu2+; Km xanthosine 72 µM, phosphate 760 µM; evidence: experimental, PMID 3042752, 15808857, 7007809
4. guanosine + phosphate <=> α-D-ribose-1-phosphate + guanine (EC 2.4.2.15, 2.4.2.1)
   enzyme: guanosine phosphorylase, encoded by deoD (b4384); Km guanosine 20 µM; evidence: experimental, PMID 3132457, 235429
   enzyme: guanosine phosphorylase, encoded by xapA (b2407); inhibited by sulfate, Ni2+, Zn2+, Cu2+; Km 2'-deoxyguanosine 44 µM, guanosine 155 µM, α-D-ribose-1-phosphate 59 µM, guanine 4.1 µM, phosphate 760 µM; evidence: experimental, PMID 3042752, 15808857, 7007808, 7007809
   enzyme: guanosine phosphorylase, encoded by ppnP (b0391); evidence: experimental, PMID 27941785
   follows step 2
5. adenosine + phosphate <=> α-D-ribose-1-phosphate + adenine (EC 2.4.2.1)
   enzyme: adenosine phosphorylase, encoded by deoD (b4384); Km adenine 40 µM, adenosine 46 µM; evidence: experimental, PMID 6778874, 12937174, 235429
   enzyme: adenosine phosphorylase, encoded by yfiH (b2593); evidence: experimental, PMID 31978345
   enzyme: adenosine phosphorylase, encoded by ppnP (b0391); evidence: experimental, PMID 27941785
   follows step 2, 3
6. α-D-ribose-1-phosphate <=> D-ribose 5-phosphate (EC 5.4.2.7)
   enzyme: α-D-ribose 1,5-phosphomutase, encoded by deoB (b4383); cofactors: Mn2+; inhibited by Fe3+, phosphate, sulfate, Fe2+, Ca2+, Zn2+, Cd2+, Cu2+; Km α-D-ribose-1-phosphate 43 µM; evidence: experimental, PMID 4992818, 1089430
   follows step 4, 2, 3

Genes (6): add, yfiH, ppnP, deoD, xapA, deoB

Pathway name: purine ribonucleosides degradation

Identifier: PWY0-1296
Pathway class: Purine Nucleotides Degradation
Linked pathways: inosine -> H+ [out] + inosine [out] => H+ [in] + inosine [in]; adenosine -> H+ [out] + adenosine [out] => H+ [in] + adenosine [in]; xanthosine -> H+ [out] + xanthosine [out] => H+ [in] + xanthosine [in]; D-ribose 5-phosphate -> pentose phosphate pathway (non-oxidative branch) I
Evidence: experimental

Summary:
E. coli can use all four naturally occurring purine ribonucleosides (adenosine, guanosine, inosine and xanthosine) as total sources of carbon and energy. The first three (adenosine, guanosine, and inosine) are cleaved by the same deoD-encoded phosphorylase, yielding the corresponding purine bases (adenine, guanine, and hypoxanthine) and D-ribose-1-phosphate, which, after being converted to D-ribose-5-phosphate by a mutase that also can utilize D-deoxyribose-1-phosphate as a substrate, enters central metabolism through the nonoxidative branch of the pentose phosphate pathway. In contrast, xanthosine is cleaved by a specific phosphorylase encoded by xapA before it enters the same pathway. Adenosine may be deaminated before it enters the pathway.

The amino nitrogens of adenosine and guanine, but not the ring-nitrogen of any of the four purines, generated as a by-product of this pathway, can serve as a total nitrogen source for E. coli. 

Review: Linn, E.C.C. Dissimilatory Pathways for Sugars, Polyols, and Carboxylates. E. coli and Salmonella, F.C. Neidhardt, Ed.
